MNXR202013: reaction in the MetaNetX namespace

Reaction: a fatty acid (MNXM1371144) + 2-(5Z,8Z,11Z,14Z-eicosatetraenoyl)-sn-glycero-3-phosphate (MNXM734173) = a 1-acyl-2-(5Z,8Z,11Z,14Z)-eicosatetraenoyl-sn-glycero-3-phosphate (MNXM150002) + H2O (WATER)
Not balanced or not checked.

The same reaction in each source database:
- Rhea 73975: a 1-acyl-2-(5Z,8Z,11Z,14Z)-eicosatetraenoyl-sn-glycero-3-phosphate + H2O = 2-(5Z,8Z,11Z,14Z-eicosatetraenoyl)-sn-glycero-3-phosphate + a fatty acid + H(+)
